Organism: Homo sapiens

Complexes listed under this subunit:
1. [this subunit] x2 [PDB; PDB:3whd]

Subunit: CLEC4D